Text mining of the figure suggests these Homo sapiens genes: WNT4, AXIN2, AXIN1, PROP1, CTNNB1

Caption: Concerted regulation of the WNT-DVL-GSK3β signaling pathway in NAc by chronic social defeat stress. Genes are color-coded according to regulation seen in this brain region in previous genome-wide studies of mRNA expression levels or altered repressive histone methylation (; ; ; ). Red, Genes regulated by chronic social defeat stress in susceptible mice with reversal seen in resilient mice and after chronic antidepressant treatment; green, genes regulated by chronic social defeat stress in susceptible mice with reversal seen with antidepressant treatment; blue, genes regulated by resilience only; orange, genes regulated in susceptible mice only; yellow, genes regulated by chronic antidepressant treatment only. Frizzled, DVL, CK1, PROP1, and GSK3 displayed evidence of downregulation in the NAc of susceptible mice; WNT4, Axin2, and Groucho1, upregulation in susceptibility; β-catenin, upregulation in resilience; and Groucho6, upregulation after antidepressant treatment. The statistical criteria for such regulation are provided in the text. CK1, casein kinase 1; APC, adenomatous polyposis coli; PROP1, PROP paired-like homeobox 1; TCF/LEF, T-cell factor/lymphoid enhancer factor; Groucho, also known as TLE (transducin-like enhancers of split).
Paper: A Novel Role of the WNT-Dishevelled-GSK3β Signaling Cascade in the Mouse Nucleus Accumbens in a Social Defeat Model of Depression. Matthew B. Wilkinson, et al. J Neurosci. 2011 Jun 22;31(25):9084-9092. PMC3133937, F1
Pathway figure: Concerted regulation of the WNT-DVL-GSK3B signaling pathway in NAc by chronic social defeat stress
